Curated chemical-gene interactions, Comparative Toxicogenomics Database
Organism: Homo sapiens

The compound affects the localization of protein:
- AIFM1 (PMID 22915764)

Interactions in context:
- ATG5 results in decreased susceptibility to the compound (PMID 22915764)
- BECN1 results in decreased susceptibility to the compound (PMID 22915764)
- CASP9 protein affects the reaction [the compound results in increased cleavage of and results in increased activity of CASP3 protein] (PMID 22915764)
- the compound results in increased cleavage of and results in increased activity of CASP3 protein (PMID 22915764)
- the compound results in increased cleavage of and results in increased activity of CASP8 protein (PMID 22915764)
- the compound results in increased cleavage of and results in increased activity of CASP9 protein (PMID 22915764)
- CDKN1A results in decreased susceptibility to the compound (PMID 22915764)

Compound: neem oil (MeSH C002443)
